dihydroartemisinic acid hydroperoxide (cpd24794) in ModelSEED biochemistry

formula C15H23O4, charge -1, mass 268.0; SMILES C[C@@H]1CC[C@@H]([C@@H](C)C(=O)[O-])C2=CC(C)(OO)CC[C@H]21; InChIKey WCRHLQJCUOBAKM-QASSWSFNSA-M

MetaCyc CPD-7560

Formed in:
- O2 + dihydroarteannuic acid => dihydroartemisinic acid hydroperoxide (rxn24585)
Consumed in:
- O2 + H+ + dihydroartemisinic acid hydroperoxide <=> H2O + Artemisinin (rxn24586)